Pathway figure: Glycoengineering of Esterase Activity Through Metabolic Flux-Based Modulation of Sialic Acid
Paper: Glycoengineering of Esterase Activity Through Metabolic Flux-Based Modulation of Sialic Acid. Mohit P. Mathew, et al. Chembiochem. ;18(13):1204-1215. PMC5757160, F2

Caption: (A) Structures of butanoylated ManNAc analogues that readily enter cells through membrane diffusion where (B) drug metabolizing esterases remove their ester-linked n-butyrate groups to generate unmodified ManNAc, which (C) acts as a feedstock that increased metabolic flux through the sialic acid biosynthetic pathway. (D) Increased sialylation is proposed to increase the activity of intracellular esterases as measured by (E) resorufin acetate (shown) or carboxy fluorescein diacetate (CFDA) assays; experimental results for both of these ester-activated fluorophores are shown in .
